# Pcdhb16
Organism: Mus musculus

Receptors in cell-cell communication lists:
1. Pcdhb16: listed by CellChatDB v2, ConnectomeDB2025; PCDH signalling; cell-cell contact; PMID 35253643, 32694982, 25171406